RHEA:63800: GDP-mannose 3,5-epimerase

Enzyme classification: EC 5.1.3.18, GDP-mannose 3,5-epimerase
Equation: GDP-alpha-D-mannose = GDP-beta-L-gulose
Left side:
- GDP-alpha-D-mannose [GDP-α-D-mannose(2−)]: CHEBI:57527; formula C16H23N5O16P2, charge -2; SMILES Nc1nc2c(ncn2[C@@H]2O[C@H](COP(=O)([O-])OP(=O)([O-])O[C@H]3O[C@H](CO)[C@@H](O)[C@H](O)[C@@H]3O)[C@@H](O)[C@H]2O)c(=O)[nH]1
Right side:
- GDP-beta-L-gulose [GDP-β-L-gulose(2−)]: CHEBI:149550; formula C16H23N5O16P2, charge -2; SMILES Nc1nc2c(ncn2C2O[C@H](COP(=O)([O-])OP(=O)([O-])O[C@H]3O[C@@H](CO)[C@@H](O)[C@H](O)[C@@H]3O)[C@@H](O)[C@H]2O)c(=O)[nH]1
Reaction SMILES (left to right): NC1=NC2=C(N=CN2[C@@H]2O[C@H](COP(=O)([O-])OP(=O)([O-])O[C@H]3O[C@H](CO)[C@@H](O)[C@H](O)[C@@H]3O)[C@@H](O)[C@H]2O)C(=O)N1>>NC1=NC2=C(N=CN2C2O[C@H](COP(=O)([O-])OP(=O)([O-])O[C@H]3O[C@@H](CO)[C@@H](O)[C@H](O)[C@@H]3O)[C@@H](O)[C@H]2O)C(=O)N1
Status: approved, chemically balanced.
Gene Ontology function: GO:0047918 GDP-mannose 3,5-epimerase activity
Cross-references: MetaCyc RXN-7771; KEGG R07672

Enzymes curated in Swiss-Prot (4 proteins, 3 organisms):
- Arabidopsis thaliana (Mouse-ear cress): At5g28840, GDP-mannose 3,5-epimerase (Q93VR3; experimental; PMID:11752432, PMID:12954627)
- Oryza sativa subsp. japonica (Rice): GME-1, GDP-mannose 3,5-epimerase 1 (A3C4S4; experimental; PMID:16413588); GME-2, GDP-mannose 3,5-epimerase 2 (Q2R1V8; by similarity)
- Oryza sativa subsp. indica (Rice): OsI_032456, GDP-mannose 3,5-epimerase 1 (A2Z7B3; by similarity)

Literature: PMID:16413588, PMID:16366586, PMID:11752432, PMID:7098948, PMID:443816
